Living biointerfaces based on non-pathogenic bacteria support stem cell differentiation
Living biointerfaces based on non-pathogenic bacteria support stem cell differentiation. Jake J. Hay, et al. Sci Rep. 2016;6:21809. PMC4763179, Figure 1

(A) L. lactis biofilm expressing the III7–10 fragment of the human fibronectin on its cell wall, fused to green fluorescent protein (GFP) as a reporter, acting as a biointerface for bone marrow-derived human mesenchymal stem cells. (B) Recombinant human BMP-2 (rhBMP-2) was added in the cell culture medium at 100 ng/mL to induce osteogenic differentiation. BMPR1/2 signalling through the Smad pathway leads to activation of the transcription factors Osterix, RunX2 and Dlx5 which induces expression of proteins involved in osteogenic differentiation. (C) L. lactis biofilm is able to support hMSCs growth and differentiation for up to 28 days, while keeping good viability values and stable morphology.

Possible Homo sapiens genes, matched automatically to the figure's text: SMAD1, SMAD4, SMAD5, BMPR2, USP45, BMP2
